Major mTOR signaling network
Understanding the mTOR signaling pathway via mathematical modeling. Nurgazy Sulaimanov, et al. Wiley Interdiscip Rev Syst Biol Med. 2017 Jul-Aug;9(4):e1379. PMC5573916, Figure 1

Overview of the major mTOR signaling network. Shown are core components of PI3K/AKT/mTOR pathways and the pathways that influence the mTOR signaling pathway. Depicted are also critical inputs regulating mTORC1 and mTORC2 including growth factors such as insulin, epidermal growth factor (EGF), tumor necrosis factor (TNF), wingless type integration site family (WNT) ligands and amino acids. Once active, mTORC1 regulates protein synthesis, energy metabolism, lipogenesis, and inhibits autophagy and lysosome biogenesis. mTORC2 promotes cytoskeletal organization, cell survival, and longevity. Green edges denote feedback loops in the core mTOR signaling pathway. For more information, see the text.

Automatic matches of the figure's words to Homo sapiens gene names (unchecked): TNF, EGF, EGFR, IRS1, GAB1, PTEN, PDK1, TSC2, TSC1, RHEB, GSK3B
